Compound: Cartap
KEGG compound C11080

Properties
  Formula: C7H15N3O2S2
  Exact mass: 237.0606
  Mol weight: 237.35

Classification
  Pesticides > Pesticides > Insecticides > Nereistoxin insecticides

Cross-references
  CAS: 15263-53-3
  PubChem: 13262
  ChEBI: 3436
  NIKKAJI: J9.237A
